Predicted human protein complexes, hu.MAP 2.0, confidence level 4 of 5 (1 is the highest)

Complex 01501: C9orf40, PLPPR2
Complex 01503: RANBP10, ZMYND19, CRIPTO, RANBP9, RMND5A, MKLN1, YPEL5, WDR26, ARMC8, GID4, MAEA, GID8
Complex 01508: ARHGAP24, RBM45, DKK1, WBP4, TK2
Complex 01511: SPECIALin_UniProt_but_no_gene, SPECIALin_UniProt_but_no_gene, GRIPAP1
Complex 01512: HP1BP3, LIN28B, ZC3H8, LARP7, NOP10, DKC1, POP1, KRR1, GAR1, CTCF, PURA
Complex 01518: ELMOD1, CHAC1
Complex 01528: PARD6G, PARD6A, PARD6B, PRKCI, PARD3, BRWD3, LLGL2, PRKCZ, LLGL1, RGL1
Complex 01531: RSL24D1, WDR12, MRTO4, BOP1, PES1, H1-6
Complex 01536: RAD23A, RRM2B, RRM2, NMD3
Complex 01540: MANEA, OLFM1
Complex 01543: SPTAN1, SPTB, OSBP, FEN1, TPM3, GCSH
Complex 01545: MRPL34, IPO5
Complex 01550: AIRIM, AFG2B, AFG2A, CINP, RIPK4
Complex 01553: RAPGEF5, NELFB, ANK3, ANK1, ANK2
Complex 01557: PDGFRB, DEPDC1, CD274, ATR
Complex 01563: CSPG5, MLX
Complex 01567: LRCH1, LRCH4, LRCH2, DOCK6, LRCH3, DOCK8, DOCK7
Complex 01575: MRFAP1L1, MORF4L1, MORF4L2, MRFAP1, PALB2, EP400P1
Complex 01578: SLC39A11, IZUMO1
Complex 01585: AKIRIN2, PSMB10, PSMG3, PSMA5, PSMB9, PSMB1, PSMA1, PSMB4, PSMB5, PSMB3, PSME4, PSMB6, PSMA3, PSMA2, PSMB8, PSMG2, PSMA4, PSMB2, PSMG1, PSMB7, PSMA8, PSMA7, EIF2D, PSME2, PSMA6, PSME1, UBFD1, POMP, CTRL
Complex 01586: COTL1, RIDA, MDH2, CTSA
Complex 01589: SUMO3, HMCN1, SUMO4, SGTA, GMFB, CTH, AGL
Complex 01591: APOC2, GAST, CROCCP2, DSCR4
Complex 01594: SYAP1, NEMF, EIF5, NACA
Complex 01595: CYP2S1, FMN1
Complex 01600: NDUFA12, NDUFB10, NDUFB11, MT-ND5, NDUFA6, NDUFB5, NDUFV2, NDUFS2, NDUFS4, NDUFS6, NDUFV3, NDUFS8, NDUFS1, NDUFA8, NDUFB8, NDUFB9, NDUFB7, NDUFV1, NDUFS3, NDUFB6, NDUFB3, NDUFB1
Complex 01604: PRICKLE3, METTL18, PRDM10
Complex 01605: SPRYD7, NYX
Complex 01608: IFNW1, IFNA8, ISG15, OMA1, UBR3
Complex 01609: CRYBG1, HEPHL1, FBXL4, PLCD1, ATG9B
Complex 01613: CELA2B, RPUSD2
Complex 01624: TRIM62, EFCAB7, NRGN
Complex 01627: GTPBP1, PRC1
Complex 01630: CAPN13, ZC3H4, RSPH9, LONP2
Complex 01631: RSPRY1, GALNT3
Complex 01633: TTC29, CDK18
Complex 01634: DENND5A, RAB6B, RAB6A, RAB6C, SBF1
Complex 01640: ATAD3C, MYO5A, MYO5B, MYO19, DKK3
Complex 01644: CCDC6, LZTS3
Complex 01647: GASK1A, IFNE